# nucleoside oxidase
EC 1.1.3.28
Class: Oxidoreductases > Acting on the CH-OH group of donors > With oxygen as acceptor
Systematic name: nucleoside:oxygen 5'-oxidoreductase

Reaction:
  inosine + O2 = 9-riburonosylhypoxanthine + H2O
  (1a) 2 inosine + O2 = 2 5'-dehydroinosine + 2 H2O
  (1b) 2 5'-dehydroinosine + O2 = 2 9-riburonosylhypoxanthine

Reactions in KEGG:
  Inosine + Oxygen <=> 9-Riburonosylhypoxanthine + H2O (R05821)
  2 Inosine + Oxygen <=> 2 5'-Oxoinosine + 2 H2O (R00055)
  2 5'-Oxoinosine + Oxygen <=> 2 9-Riburonosylhypoxanthine (R05822)

Substrates:
  inosine; O2; 5'-dehydroinosine

Products:
  9-riburonosylhypoxanthine; H2O; 5'-dehydroinosine

Comment:
  Other purine and pyrimidine nucleosides (as well as 2'-deoxyribonucleosides) are substrates, but ribose and nucleotides are not substrates. The overall reaction takes place in two separate steps, with the 5'-dehydro nucleoside being released from the enzyme to serve as substrate for the second reaction. This enzyme differs from EC 1.1.3.39, nucleoside oxidase (H2O2-forming), as it produces water rather than hydrogen peroxide.

History:
  EC 1.1.3.28 created 1992, modified 2001

References:
  Isono Y et al. Purification and reaction of a new enzyme, nucleoside oxidase. Agric Biol Chem 53:1663-1669 (1989)
  Isono Y et al. Properties of a new enzyme, nucleoside oxidase, from Pseudomonas maltophilia LB-86. Agric Biol Chem 53:1671-1677 (1989)
